MNXR206759: reaction in the MetaNetX namespace

Reaction: CoA-18-COOH-16E-dinor-LTE5 + 5 H(+) + H2O2 = O2 + CoA-omega-COOH-dinor-LTE4
Mass and charge balanced.
Compounds:
- CoA-18-COOH-16E-dinor-LTE5 (MNXM1560435; vmhM:CE6204), C42H58N8O22P3S2, charge -5, SMILES CC(C)(COP(=O)(O)OP(=O)(O)OCC1OC(N2C=NC3=C(N)N=CN=C32)C(O)C1OP(=O)([O-])O)C(O)C([O-])=NCCC([O-])=NCCSC(=O)C=CC=CCC=CC=CC=CC(SCC(N)C(=O)[O-])C(O)CCCC(=O)[O-]
- H(+) (MNXM1; mnx:PROTON), H, charge 1, SMILES [H+]
- H2O2 (MNXM732620; chebi:16240), H2O2, charge 0, SMILES [H]OO[H]
- O2 (MNXM735438; chebi:15379), O2, charge 0, SMILES O=O
- CoA-omega-COOH-dinor-LTE4 (MNXM736787; hmdb:HMDB0012914), C42H65N8O22P3S2, charge 0, SMILES CC(C)(COP(=O)(O)OP(=O)(O)OCC1OC(N2C=NC3=C2N=CN=C3N)C(O)C1OP(=O)(O)O)C(O)C(=O)NCCC(=O)NCCSC(=O)CCC=CCC=CC=CC=CC(SCC(N)C(=O)O)C(O)CCCC(=O)O

The same reaction in each source database:
- VMH RE3580X: O2 + CoA-omega-COOH-dinor-LTE4 => Hydrogen peroxide + CoA-18-COOH-16E-dinor-LTE5
